# TOB complex

Organism: Homo sapiens

## Reactions it takes part in
? => TOB complex
TOB complex => TOB complex-SMAD4

## Subunits
Protein Tob1 (TOB1, UniProt P50616). Anti-proliferative protein; the function is mediated by association with deadenylase subunits of the CCR4-NOT complex (PubMed:8632892, PubMed:23236473). Mediates CPEB3-accelerated mRNA deadenylation by binding to CPEB3 and recruiting CNOT7 which leads to target mRNA deadenylation and decay (PubMed:21336257).
Protein Tob2 (TOB2, UniProt Q14106). Anti-proliferative protein inhibits cell cycle progression from the G0/G1 to S phases.